Reaction: H2O + Succinyl-Ala-Ala-Pro-Phe-p-nitroanilide <-> 4-Nitroaniline + Succinyl-Ala-Ala-Pro-Phe (SABIO-RK)

Bacillus amyloliquefaciens: subtilisin (EC 3.4.21.62), apr (P00782). Source: Site-directed mutagenesis and the role of the oxyanion hole in subtilisin (PMID 3520553).
  - H2O + Succinyl-Ala-Ala-Pro-Phe-p-nitroanilide => Succinyl-Ala-Ala-Pro-Phe + 4-Nitroaniline; rate law Michaelis-Menten; recombinant; pH 8, 25 °C; Km(Succinyl-Ala-Ala-Pro-Phe-p-nitroanilide) 0.000207 M, kcat/Km(Succinyl-Ala-Ala-Pro-Phe-p-nitroanilide) 2.2e+05 M^-1 s^-1, kcat 44 s^-1
  - Succinyl-Ala-Ala-Pro-Phe-p-nitroanilide + H2O => 4-Nitroaniline + Succinyl-Ala-Ala-Pro-Phe
Bacillus amyloliquefaciens: subtilisin (EC 3.4.21.62), apr (P00782). Source: Engineering an enzyme by site-directed mutagenesis to be resistant to chemical oxidation (PMID 3922976).
  - Succinyl-Ala-Ala-Pro-Phe-p-nitroanilide + H2O => 4-Nitroaniline + Succinyl-Ala-Ala-Pro-Phe; rate law Michaelis-Menten; recombinant; pH 8.6, 25 °C; kcat 50 ± 1 s^-1, kcat/Km(Succinyl-Ala-Ala-Pro-Phe-p-nitroanilide) 3.6e+05 M^-1 s^-1, concentration(Succinyl-Ala-Ala-Pro-Phe-p-nitroanilide) 4e-05 to 0.0025 M, Km(Succinyl-Ala-Ala-Pro-Phe-p-nitroanilide) 0.00014 ± 5e-06 M
  - H2O + Succinyl-Ala-Ala-Pro-Phe-p-nitroanilide => 4-Nitroaniline + Succinyl-Ala-Ala-Pro-Phe
  - Succinyl-Ala-Ala-Pro-Phe-p-nitroanilide + H2O => Succinyl-Ala-Ala-Pro-Phe + 4-Nitroaniline
  - H2O + Succinyl-Ala-Ala-Pro-Phe-p-nitroanilide => Succinyl-Ala-Ala-Pro-Phe + 4-Nitroaniline
  - Succinyl-Ala-Ala-Pro-Phe-p-nitroanilide + H2O => 4-Nitroaniline + Succinyl-Ala-Ala-Pro-Phe
Bacillus subtilis: subtilisin (EC 3.4.21.62). Source: Expression, purification, and inhibitory properties of human proteinase inhibitor (PMID 9402754).
  - Succinyl-Ala-Ala-Pro-Phe-p-nitroanilide + H2O => 4-Nitroaniline + Succinyl-Ala-Ala-Pro-Phe; rate law Michaelis-Menten; pH 7.5, 25 °C; Km(Succinyl-Ala-Ala-Pro-Phe-p-nitroanilide) 0.000195 M, concentration(unknown compound) 1.75e-10 M, kcat 379 s^-1
Bacillus subtilis: subtilisin (EC 3.4.21.62), aprE (P04189). Source: Restriction of substrate specificity of subtilisin E by introduction of a side chain into a conserved glycine residue (PMID 8898079).
  - H2O + Succinyl-Ala-Ala-Pro-Phe-p-nitroanilide => 4-Nitroaniline + Succinyl-Ala-Ala-Pro-Phe; cofactor Ca2+; recombinant; pH 8.5, 37 °C; Km(Succinyl-Ala-Ala-Pro-Phe-p-nitroanilide) 0.00185 ± 5e-05 M, kcat 17.6 ± 0.52 s^-1, concentration(Ca2+) 0.001 M, kcat/Km(Succinyl-Ala-Ala-Pro-Phe-p-nitroanilide) 9480 ± 40 M^-1 s^-1
  - Succinyl-Ala-Ala-Pro-Phe-p-nitroanilide + H2O => Succinyl-Ala-Ala-Pro-Phe + 4-Nitroaniline; cofactor Ca2+
Bacillus subtilis: subtilisin (EC 3.4.21.62), aprE (P04189). Source: Random mutagenesis into the conserved Gly154 of subtilisin E: isolation and characterization of the revertant enzymes (PMID 9930669).
  - H2O + Succinyl-Ala-Ala-Pro-Phe-p-nitroanilide => Succinyl-Ala-Ala-Pro-Phe + 4-Nitroaniline; recombinant; pH 8.5, 37 °C; kcat/Km(Succinyl-Ala-Ala-Pro-Phe-p-nitroanilide) 9300 ± 580 M^-1 s^-1, Km(Succinyl-Ala-Ala-Pro-Phe-p-nitroanilide) 0.002 ± 4.3e-05 M, kcat 18 ± 1.2 s^-1
  - H2O + Succinyl-Ala-Ala-Pro-Phe-p-nitroanilide => Succinyl-Ala-Ala-Pro-Phe + 4-Nitroaniline
  - H2O + Succinyl-Ala-Ala-Pro-Phe-p-nitroanilide => 4-Nitroaniline + Succinyl-Ala-Ala-Pro-Phe
Bacillus subtilis: subtilisin (EC 3.4.21.62), aprN (P35835). Source: Probing the importance of hydrogen bonds in the active site of the subtilisin nattokinase by site-directed mutagenesis and molecular dynamics simulation (PMID 16411898).
  - Succinyl-Ala-Ala-Pro-Phe-p-nitroanilide + H2O => Succinyl-Ala-Ala-Pro-Phe + 4-Nitroaniline; rate law Michaelis-Menten; recombinant; pH 8.6, 25 °C; kcat 52.1 s^-1, concentration(unknown compound) 5e-09 M, concentration(Succinyl-Ala-Ala-Pro-Phe-p-nitroanilide) 4e-05 to 0.0014 M, kcat/Km(Succinyl-Ala-Ala-Pro-Phe-p-nitroanilide) 2.653e+05 M^-1 s^-1, Km(Succinyl-Ala-Ala-Pro-Phe-p-nitroanilide) 0.000196 M
  - H2O + Succinyl-Ala-Ala-Pro-Phe-p-nitroanilide => 4-Nitroaniline + Succinyl-Ala-Ala-Pro-Phe
  - Succinyl-Ala-Ala-Pro-Phe-p-nitroanilide + H2O => Succinyl-Ala-Ala-Pro-Phe + 4-Nitroaniline
  - Succinyl-Ala-Ala-Pro-Phe-p-nitroanilide + H2O => 4-Nitroaniline + Succinyl-Ala-Ala-Pro-Phe
  - H2O + Succinyl-Ala-Ala-Pro-Phe-p-nitroanilide => Succinyl-Ala-Ala-Pro-Phe + 4-Nitroaniline
Bacillus subtilis: subtilisin (EC 3.4.21.62), aprN (P35835). Source: Functional analysis of propeptide as an intramolecular chaperone for in vivo folding of subtilisin nattokinase (PMID 21074529).
  - Succinyl-Ala-Ala-Pro-Phe-p-nitroanilide + H2O => Succinyl-Ala-Ala-Pro-Phe + 4-Nitroaniline; recombinant; pH 8, 25 °C; Km(Succinyl-Ala-Ala-Pro-Phe-p-nitroanilide) 0.000161 ± 7.9e-06 M, kcat 9.15 ± 0.6 s^-1, kcat/Km(Succinyl-Ala-Ala-Pro-Phe-p-nitroanilide) 5.68e+04 M^-1 s^-1
  - Succinyl-Ala-Ala-Pro-Phe-p-nitroanilide + H2O => 4-Nitroaniline + Succinyl-Ala-Ala-Pro-Phe
  - H2O + Succinyl-Ala-Ala-Pro-Phe-p-nitroanilide => Succinyl-Ala-Ala-Pro-Phe + 4-Nitroaniline
  - H2O + Succinyl-Ala-Ala-Pro-Phe-p-nitroanilide => 4-Nitroaniline + Succinyl-Ala-Ala-Pro-Phe
  - Succinyl-Ala-Ala-Pro-Phe-p-nitroanilide + H2O => Succinyl-Ala-Ala-Pro-Phe + 4-Nitroaniline
Bacillus subtilis: subtilisin (EC 3.4.21.62), SERPINB8 (P50452). Source: Expression, purification, and inhibitory properties of human proteinase inhibitor (PMID 9402754).
  - H2O + Succinyl-Ala-Ala-Pro-Phe-p-nitroanilide => Succinyl-Ala-Ala-Pro-Phe + 4-Nitroaniline; inhibited by PI8; rate law Inhibition; pH 7.5, 25 °C; rate const. 1.16e+06 ± 3e+04 M^-1 s^-1, concentration(unknown compound) 1.75e-10 M, concentration(PI8) 1.75e-09 to 8.75e-09 M, concentration(Succinyl-Ala-Ala-Pro-Phe-p-nitroanilide) 0.0008 M, Ki(PI8) 8.6e-12 ± 4e-13 M
Gallus gallus: chymotrypsin (EC 3.4.21.1). Source: Purification and partial characterization of the pancreatic proteolytic enzymes trypsin, chymotrypsin, and elastase from the chicken (PMID 10480246).
  - Succinyl-Ala-Ala-Pro-Phe-p-nitroanilide + H2O => Succinyl-Ala-Ala-Pro-Phe + 4-Nitroaniline; tissue pancreas; rate law Michaelis-Menten; pH 8, 25 °C; Km(Succinyl-Ala-Ala-Pro-Phe-p-nitroanilide) 0.000109 M, kcat 44.2 s^-1, kcat/Km(Succinyl-Ala-Ala-Pro-Phe-p-nitroanilide) 405.5 M^-1 s^-1
Homo sapiens: cathepsin G (EC 3.4.21.20). Source: Identification of the U-937 membrane-associated proteinase interacting with the V3 loop of HIV-1 gp120 as cathepsin G (PMID 8194606).
  - Succinyl-Ala-Ala-Pro-Phe-p-nitroanilide + H2O => Succinyl-Ala-Ala-Pro-Phe + 4-Nitroaniline; tissue monocyte; rate law Michaelis-Menten; 25 °C; kcat/Km(Succinyl-Ala-Ala-Pro-Phe-p-nitroanilide) 6.8e+04 M^-1 s^-1, concentration(Succinyl-Ala-Ala-Pro-Phe-p-nitroanilide) 0.00025 to 0.001125 M, kcat 17 s^-1, concentration(unknown compound) 9e-09 M, Km(Succinyl-Ala-Ala-Pro-Phe-p-nitroanilide) 0.00026 M, Vmax 1.6e-07 M s^-1
Homo sapiens: cathepsin G (EC 3.4.21.20), CTSG (P08311). Source: Inhibition of serine proteinases plasmin, trypsin, subtilisin A, cathepsin G, and elastase by LEKTI: a kinetic analysis (PMID 12667078).
  - H2O + Succinyl-Ala-Ala-Pro-Phe-p-nitroanilide => Succinyl-Ala-Ala-Pro-Phe + 4-Nitroaniline; rate law Michaelis-Menten; pH 7.4, 25 °C; Vmax 4.667e-05 ± 5e-07 mol s^-1 g^-1, concentration(Succinyl-Ala-Ala-Pro-Phe-p-nitroanilide) 0.00014 to 0.00208 M, Km(Succinyl-Ala-Ala-Pro-Phe-p-nitroanilide) 0.001238 ± 3.1e-05 M, concentration(unknown compound) 5e-08 M
Homo sapiens: cathepsin G (EC 3.4.21.20), CTSG (P08311). Source: Identification of the U-937 membrane-associated proteinase interacting with the V3 loop of HIV-1 gp120 as cathepsin G (PMID 8194606).
  - H2O + Succinyl-Ala-Ala-Pro-Phe-p-nitroanilide => Succinyl-Ala-Ala-Pro-Phe + 4-Nitroaniline; tissue leukocyte; rate law Michaelis-Menten; 25 °C; Vmax 1.15e-06 M s^-1, Km(Succinyl-Ala-Ala-Pro-Phe-p-nitroanilide) 0.00051 M, concentration(unknown compound) 9e-09 M, kcat/Km(Succinyl-Ala-Ala-Pro-Phe-p-nitroanilide) 2.8e+04 M^-1 s^-1, kcat 14 s^-1, concentration(Succinyl-Ala-Ala-Pro-Phe-p-nitroanilide) 0.00025 to 0.001125 M
Homo sapiens: cathepsin G (EC 3.4.21.20), CTSG (P08311), SPINK5 (Q9NQ38). Source: Inhibition of serine proteinases plasmin, trypsin, subtilisin A, cathepsin G, and elastase by LEKTI: a kinetic analysis (PMID 12667078).
  - Succinyl-Ala-Ala-Pro-Phe-p-nitroanilide + H2O => Succinyl-Ala-Ala-Pro-Phe + 4-Nitroaniline; inhibited by LEKTI; rate law Noncompetitive inhibition; pH 7.4, 25 °C; concentration(Succinyl-Ala-Ala-Pro-Phe-p-nitroanilide) 0.00014 to 0.00208 M, Km(Succinyl-Ala-Ala-Pro-Phe-p-nitroanilide) 0.001214 ± 9.2e-05 M, concentration(LEKTI) 7.5e-08 M, Vmax 2.167e-05 ± 8.333e-07 mol s^-1 g^-1, concentration(unknown compound) 5e-08 M, Ki(LEKTI) 6.6e-08 ± 2e-09 M
Homo sapiens: cathepsin G (EC 3.4.21.20), SPINK5 (Q9NQ38), CTSG (P08311). Source: Inhibition of serine proteinases plasmin, trypsin, subtilisin A, cathepsin G, and elastase by LEKTI: a kinetic analysis (PMID 12667078).
  - Succinyl-Ala-Ala-Pro-Phe-p-nitroanilide + H2O => 4-Nitroaniline + Succinyl-Ala-Ala-Pro-Phe; inhibited by LEKTI; rate law Noncompetitive inhibition; pH 7.4, 25 °C; Vmax 3e-05 ± 6.667e-07 mol s^-1 g^-1, concentration(Succinyl-Ala-Ala-Pro-Phe-p-nitroanilide) 0.00014 to 0.00208 M, Km(Succinyl-Ala-Ala-Pro-Phe-p-nitroanilide) 0.001288 ± 5.4e-05 M, concentration(unknown compound) 5e-08 M, Ki(LEKTI) 6.7e-08 ± 6e-09 M, concentration(LEKTI) 4e-08 M
  - H2O + Succinyl-Ala-Ala-Pro-Phe-p-nitroanilide => Succinyl-Ala-Ala-Pro-Phe + 4-Nitroaniline; inhibited by LEKTI
Homo sapiens: subtilisin (EC 3.4.21.62), SPINK5 (Q9NQ38). Source: Inhibition of serine proteinases plasmin, trypsin, subtilisin A, cathepsin G, and elastase by LEKTI: a kinetic analysis (PMID 12667078).
  - H2O + Succinyl-Ala-Ala-Pro-Phe-p-nitroanilide => 4-Nitroaniline + Succinyl-Ala-Ala-Pro-Phe; inhibited by LEKTI; rate law Michaelis-Menten; pH 7.4, 25 °C; Km(Succinyl-Ala-Ala-Pro-Phe-p-nitroanilide) 0.000329 ± 1e-05 M, concentration(unknown compound) 3.6e-08 M, Vmax 0.0001133 ± 1.333e-06 mol s^-1 g^-1, concentration(Succinyl-Ala-Ala-Pro-Phe-p-nitroanilide) 0.0001 to 0.001 M
  - Succinyl-Ala-Ala-Pro-Phe-p-nitroanilide + H2O => 4-Nitroaniline + Succinyl-Ala-Ala-Pro-Phe; inhibited by LEKTI; rate law Noncompetitive inhibition; pH 7.4, 25 °C; concentration(LEKTI) 5e-08 M, Km(Succinyl-Ala-Ala-Pro-Phe-p-nitroanilide) 0.000348 ± 2.9e-05 M, Ki(LEKTI) 4.7e-08 ± 1e-08 M, concentration(Succinyl-Ala-Ala-Pro-Phe-p-nitroanilide) 0.0001 to 0.001 M, concentration(unknown compound) 3.6e-08 M, Vmax 5.667e-05 ± 2e-06 mol s^-1 g^-1
  - H2O + Succinyl-Ala-Ala-Pro-Phe-p-nitroanilide => Succinyl-Ala-Ala-Pro-Phe + 4-Nitroaniline; inhibited by LEKTI; rate law Noncompetitive inhibition; pH 7.4, 25 °C; concentration(Succinyl-Ala-Ala-Pro-Phe-p-nitroanilide) 0.0001 to 0.001 M, concentration(unknown compound) 3.6e-08 M, Vmax 4.667e-05 ± 3.167e-06 mol s^-1 g^-1, concentration(LEKTI) 1e-07 M, Ki(LEKTI) 4.9e-08 ± 3e-09 M, Km(Succinyl-Ala-Ala-Pro-Phe-p-nitroanilide) 0.000413 ± 6.3e-05 M
  - H2O + Succinyl-Ala-Ala-Pro-Phe-p-nitroanilide => 4-Nitroaniline + Succinyl-Ala-Ala-Pro-Phe; inhibited by LEKTI
Homo sapiens: peptidylprolyl isomerase (EC 5.2.1.8), PPIL1 (Q9Y3C6). Source: Solution structure of human peptidyl prolyl isomerase-like protein 1 and insights into its interaction with SKIP (PMID 16595688).
  - H2O + Succinyl-Ala-Ala-Pro-Phe-p-nitroanilide => 4-Nitroaniline + Succinyl-Ala-Ala-Pro-Phe; tissue hematopoietic stem cell; rate law Michaelis-Menten; recombinant; pH 8, 5 °C; concentration(unknown compound) 1e-08 M, kcat 960 s^-1, concentration(Succinyl-Ala-Ala-Pro-Phe-p-nitroanilide) 5e-05 to 0.001 M, kcat/Km(Succinyl-Ala-Ala-Pro-Phe-p-nitroanilide) 4.2e+06 M^-1 s^-1, Km(Succinyl-Ala-Ala-Pro-Phe-p-nitroanilide) 0.00023 M